nagC regulon
Escherichia coli K-12 MG1655, CoryneRegNet 7

Regulator gene: b0676, DNA-binding transcriptional dual regulator NagC

Activated targets (1):
- fimB (b4312), Type 1 fimbriae regulatory protein FimB: site CATAATTCTCATCATGAAATATG and TGCAATTCGTGTCACAAAATATG, experimental (RegulonDB)

Repressed targets (31):
Operon starting at b4397
  - creA (b4397), PF05981 family protein CreA: site GTTATTTACCGTGACGAACTAAT, experimental (RegulonDB)
  - creB (b4398), DNA-binding transcriptional regulator CreB: experimental (RegulonDB)
  - creC (b4399), sensory histidine kinase CreC: experimental (RegulonDB)
  - creD (b4400), putative inner membrane protein CreD: experimental (RegulonDB)
Operon starting at b4311
  - nanM (b4310), N-acetylneuraminate mutarotase: experimental (RegulonDB)
  - nanS (b4309), N-acetyl-9-O-acetylneuraminate esterase: experimental (RegulonDB)
  - nanC (b4311), N-acetylneuraminate outer membrane channel: site CATATTTCATGATGAGAATTATG and CATATTTTGTGACACGAATTGCA, experimental (RegulonDB)
Operon starting at b0678
  - umpH (b0675), UMP phosphatase: experimental (RegulonDB)
  - nagB (b0678), glucosamine-6-phosphate deaminase: site TTTAATTCGTATCGCAAATTAAA and CTTATTTTATCATTCAAAAAATC, experimental (RegulonDB)
  - nagA (b0677), N-acetylglucosamine-6-phosphate deacetylase: experimental (RegulonDB)
  - nagC (b0676), DNA-binding transcriptional dual regulator NagC: experimental (RegulonDB)
Operon starting at b1817
  - manZ (b1819), mannose-specific PTS enzyme IID component: experimental (RegulonDB)
  - manY (b1818), mannose-specific PTS enzyme IIC component: experimental (RegulonDB)
  - manX (b1817), mannose-specific PTS enzyme IIAB component: site GATATTTTACCTTTCGAAATTTC and AATAAATCGCGAAACGCAGGGGT, experimental (RegulonDB)
Operon starting at b0681
  - chiP (b0681), chitooligosaccharide outer membrane channel: site GATAATTCGCGTCGCGAAAAATA and TCTGCTTTTCTTCGCGAATTAATT, experimental (RegulonDB)
  - chiQ (b0682), lipoprotein ChiQ: experimental (RegulonDB)
- dinI (b1061), DNA damage-inducible protein I: site GTTATTTATACAGGTAAAATAAC, experimental (RegulonDB)
Operon starting at b2415
  - ptsI (b2416), PTS enzyme I: experimental (RegulonDB)
  - ptsH (b2415), phosphocarrier protein HPr: site ATTATTTTGATGCGCGAAATTAA, experimental (RegulonDB)
  - crr (b2417), Enzyme IIA(Glc): experimental (RegulonDB)
Operon starting at b1738
  - chbC (b1737), N,N'-diacetylchitobiose-specific PTS enzyme IIC component: experimental (RegulonDB)
  - chbG (b1733), chitooligosaccharide monodeacetylase ChbG: experimental (RegulonDB)
  - chbF (b1734), monoacetylchitobiose-6-phosphate hydrolase: experimental (RegulonDB)
  - chbR (b1735), DNA binding transcriptional dual regulator ChbR: experimental (RegulonDB)
  - chbB (b1738), N,N'-diacetylchitobiose-specific PTS enzyme IIB component: site TTTTTTGTGGCTGAAAGGAGTAT and AATAATTCGCGAAGATAATTAAG, experimental (RegulonDB)
  - chbA (b1736), N,N'-diacetylchitobiose-specific PTS enzyme IIA component: experimental (RegulonDB)
- ydeP (b1501), putative oxidoreductase YdeP: site TATTTTTCAATATAAAAAATAAG, experimental (RegulonDB)
- nagE (b0679), N-acetylglucosamine-specific PTS enzyme IIABC component: site TTTAATTTGCGATACGAATTAAA and GATTTTTTGAATGATAAAATAAG, experimental (RegulonDB)
Operon starting at b1498
  - ydeM (b1497), putative anaerobic sulfatase maturation enzyme YdeM: experimental (RegulonDB)
  - ydeN (b1498), putative sulfatase YdeN: site GTAATTTTACGAAGAGAAATAAG and GTAATTTCTCGCCGATAAACAAC, experimental (RegulonDB)
- galP (b2943), galactose:H(+) symporter: site CTTAATTCACAATAAAAAATAAC, experimental (RegulonDB)

Targets with both effects (2):
Operon starting at b3730
  - glmS (b3729), L-glutamine--D-fructose-6-phosphate aminotransferase: experimental (RegulonDB)
  - glmU (b3730), fused N-acetylglucosamine-1-phosphate uridyltransferase and glucosamine-1-phosphate acetyltransferase: site CTTATTTCGATCAATGAATAAAC and CATTTTTTTCATCGTGAAATGGA, experimental (RegulonDB); site CATTTTTTTCATCGTGAAATGGA and CTTATTTCGATCAATGAATAAAC, experimental (RegulonDB)

Targets with no stated sign (3):
Operon starting at b3408
  - feoC (b3410), Fe(2(+)) transport protein FeoC: experimental (RegulonDB)
  - feoA (b3408), Fe(2(+)) transport protein A: site GGTAATTCACTATTCGAATTATA, experimental (RegulonDB)
  - feoB (b3409), Fe(2(+)) transporter FeoB: experimental (RegulonDB)
